A biochemical reaction

[Equation]
Octanoyl-CoA + L-Cysteinyl-protein <=> S-Octanoyl-L-cysteinyl-protein + CoA

[Compounds]
* CoA (C00010, C21H36N7O16P3S)
* Octanoyl-CoA (C01944, C29H50N7O17P3S)
* L-Cysteinyl-protein (C21487, C3H6NOS2R)
* S-Octanoyl-L-cysteinyl-protein (C21489, C11H20NO2SR)

[Substrate-product pairs]
* CoA / Octanoyl-CoA (RC00004)
* L-Cysteinyl-protein / S-Octanoyl-L-cysteinyl-protein (RC00004)

[Pathways]
* Phenazine biosynthesis (map00405)
* Biosynthesis of secondary metabolites (map01110)

Name of this reaction: octanoyl-CoA:2-aminobenzoylacetate octanoyltransferase
KEGG reaction R10590

[Enzymes]
* 2-heptyl-4(1H)-quinolone synthase (EC 2.3.1.230)

[Orthologs]
* 2-heptyl-4(1H)-quinolone synthase subunit PqsB (pqsB, K18001)
* 2-heptyl-4(1H)-quinolone synthase subunit PqsC (pqsC, K18002)

[Comment]
* multi-step reaction

[Cross-references]
* RHEA: 50403
